Pathway figure: Metabolic control of macrophage function
Paper: THE IMMUNOINHIBITORY PD-1/PD-L1 PATHWAY IN INFLAMMATORY BLOOD VESSEL DISEASE. CORNELIA M. WEYAND, et al. J Leukoc Biol. 2018 Mar;103(3):565-575. PMC6457250, F5
Text mining of the figure suggests these Homo sapiens genes: BMP4, IRF1, IL1B, STAT3

Caption: Glucose metabolism and mitochondrial activity regulate macrophage function through two major pathways: (1) Excess glucose uptake increases pyruvate and heats up the mitochondrial electron transport chain; resulting in ROS production. Mitochondrial ROS force PKM2 into dimeric formation and PKM2 dimers are translocated into the nucleus, where they phosphorylate STAT3. This triggers production of IL-1β and IL-6. (2) Pyruvate import into the mitochondrion induces production of BMP4, which activates SMAD1/5 phosphorylation and upregulation of the transcription factor IRF1. IRF1 amplifies transcription of PD-L1, enabling the cell to deliver immunoinhibitory signals.
